Reaction: PMF (MNXM01) [side 1] + N-Acetyl-D-glucosamine(anhydrous)N-Acetylmuramic acid (MNXM3060) [side 1] = PMF (MNXM01) [side 2] + N-Acetyl-D-glucosamine(anhydrous)N-Acetylmuramic acid (MNXM3060) [side 2]
Mass and charge balanced. Transport between compartments.
Compounds:
- PMF (MNXM01; mnx:PMF), H, charge 1, SMILES [H+]
- N-Acetyl-D-glucosamine(anhydrous)N-Acetylmuramic acid (MNXM3060; biggM:anhgm), C19H29N2O12, charge -1, SMILES CC(=O)NC1=COC(CO)C(OC2OC(CO)C(O)C(O)C2NC(C)=O)C1OC(C)C(=O)[O-]

The same reaction in each source database:
- BiGG: N-Acetyl-D-glucosamine(anhydrous)N-Acetylmuramic acid [cytosol] + H+ [cytosol] = N-Acetyl-D-glucosamine(anhydrous)N-Acetylmuramic acid [periplasm] + H+ [periplasm]
- ModelSEED: H+ [outside] + N-Acetyl-D-glucosamine(anhydrous)N-Acetylmuramic acid [outside] = H+ [inside] + N-Acetyl-D-glucosamine(anhydrous)N-Acetylmuramic acid [inside]

Names: GlcNAc-anhMurNAc transport in via proton symport (periplasm); AGMt2pp; GlcNAc-anhMurNAc transport in via proton symport

Source identifiers: BiGG AGMt2pp, ModelSEED rxn08081
MetaNetX MNXR95555
